E3s and DUBs in SIRT, TGFB, JAK, TLR4 and STING signaling pathway in NAFLD
The role of ubiquitination and deubiquitination in the pathogenesis of non-alcoholic fatty liver disease. Lihui Zhang, et al. Front Immunol. 2025;16(NA). PMC12021615, F2

The role of E3s and DUBs in SIRT, TGF-β, JAK, TLR4 and STING signaling pathway in NAFLD. (1) ATGL stimulates the autophagy signaling pathway via SIRT1, promotes fatty acid beta oxidation, and decreases liver steatosis. E3 ubiquitin ligase RFWD2 targets ATGL proteasome degradation, while E3 ubiquitin ligase Grail targets SIRT1 proteasome degradation, which increases FA and hepatic lipid accumulation. The deubiquitinase USP22 can deubiquitinate SIRT1, stabilize SIRT1, and have anti-NAFLD actions. USP10, a deubiquitinase, can prevent NAFLD by stabilizing SIRT6 and blocking downstream signaling pathways such as NF-κB and SREBP. (2) TrkB can suppress the TGF-β/Smad signaling pathway, alleviating NASH-related liver fibrosis. Ndfip1 can ubiquitinate and degrade TrkB via the E3 ubiquitin ligase Nedd4L, aggravating NASH-associated liver fibrosis. (3) The activation of JAK2/STAT5/PPAR gamma axis increases hepatic lipid accumulation. ARID2 can impede downstream signal transduction by ubiquitinating and degrading JAK2 via the E3 ubiquitin ligase Nedd4L. (4) TLR4 can activate the MVB lysosome signaling pathway, causing inflammation, insulin resistance, and glucose metabolism disorders, aggravating NASH. The E3 ubiquitin ligase Nedd4L activates Tmbim1 via ubiquitination, boosting lysosomal degradation of TLR4 and improving NASH. (5) The E3 ubiquitin ligase RNF13 catalyzes TRIM29, increasing its stability. Ubiquitinated TRIM29 causes STING to be degraded by proteasomes, which inhibits hepatic lipid accumulation and inflammation

Automatic matches of the figure's words to Homo sapiens gene names (unchecked): SIRT1, USP22, USP10, NEDD4L, SMAD4, JAK2, TLR4, RNF13, TRIM2, CARM1, ARID2
